Organism: Mus musculus

Ligands in cell-cell communication lists:
- Agt (Angiotensinogen): listed by Baccin 2020, Cain 2020, CellChatDB v2, CellTalkDB, ConnectomeDB2025, Ding 2016, LIANA mouse consensus, NicheNet v1, Skelly 2018; AGT signalling; secreted signaling; secreted ligand; curators' verdict: not expressed; PMID 20606419, 17630322, 17138938, 21464395, 2775266, 37540598, 8185599, 8315512, 7850406, 8242249
- Timp3 (Metalloproteinase inhibitor 3): listed by Baccin 2020, Cain 2020, ConnectomeDB2025, LIANA mouse consensus, OmniPath ligrecextra, Skelly 2018; inferred from the human pair; ecm ligand; curators' verdict: not expressed; PMID 18344519
- Ace (Angiotensin-converting enzyme): listed by Baccin 2020, Cain 2020, LIANA mouse consensus, OmniPath ligrecextra, Skelly 2018; secreted ligand; curators' verdict: not expressed; PMID 11459796
- Gnai2 (Guanine nucleotide-binding protein G(i) subunit alpha-2): listed by Baccin 2020, Cain 2020, LIANA mouse consensus, OmniPath ligrecextra, Skelly 2018; membrane ligand; curators' verdict: not expressed; PMID 11055978, 8663053
- Anxa1 (Annexin A1): listed by NicheNet v1; predicted
- Apln (Apelin): listed by NicheNet v1; predicted
- App (Amyloid-beta precursor protein): listed by NicheNet v1; predicted
- C3 (Complement C3): listed by NicheNet v1; predicted
- Ccl19 (C-C motif chemokine 19): listed by NicheNet v1; predicted
- Ccl20 (C-C motif chemokine 20): listed by NicheNet v1; predicted
- Ccl21a (C-C motif chemokine 21a): listed by NicheNet v1; predicted
- Ccl25 (C-C motif chemokine 25): listed by NicheNet v1; predicted
- Ccl28 (C-C motif chemokine 28): listed by NicheNet v1; predicted
- Ccl5 (C-C motif chemokine 5): listed by NicheNet v1; predicted
- Cort (Cortistatin): listed by NicheNet v1; predicted
- Cxcl1 (Growth-regulated alpha protein): listed by NicheNet v1; predicted
- Cxcl10 (C-X-C motif chemokine 10): listed by NicheNet v1; predicted
- Cxcl11 (C-X-C motif chemokine 11): listed by NicheNet v1; predicted
- Cxcl12 (Stromal cell-derived factor 1): listed by NicheNet v1; predicted
- Cxcl13 (C-X-C motif chemokine 13): listed by NicheNet v1; predicted
- Cxcl16 (C-X-C motif chemokine 16): listed by NicheNet v1; predicted
- Cxcl2 (C-X-C motif chemokine 2): listed by NicheNet v1; predicted
- Cxcl5 (C-X-C motif chemokine 5): listed by NicheNet v1; predicted
- Cxcl9 (C-X-C motif chemokine 9): listed by NicheNet v1; predicted
- Gal (Galanin peptides): listed by NicheNet v1; predicted
- Gm13306: listed by NicheNet v1; predicted
- Hc: listed by NicheNet v1; predicted
- Hebp1 (Heme-binding protein 1): listed by NicheNet v1; predicted
- Insl5 (Insulin-like peptide INSL5): listed by NicheNet v1; predicted
- Kng1 (Kininogen-1): listed by NicheNet v1; predicted
- Nms (Neuromedin-S): listed by NicheNet v1; predicted
- Nmu (Neuromedin-U): listed by NicheNet v1; predicted
- Npb (Neuropeptide B): listed by NicheNet v1; predicted
- Npw: listed by NicheNet v1; predicted
- Npy (Pro-neuropeptide Y): listed by NicheNet v1; predicted
- Pdyn (Proenkephalin-B): listed by NicheNet v1; predicted
- Penk (Proenkephalin-A): listed by NicheNet v1; predicted
- Pf4 (Platelet factor 4): listed by NicheNet v1; predicted
- Pik3cb (Phosphatidylinositol 4,5-bisphosphate 3-kinase catalytic subunit beta isoform): listed by NicheNet v1; predicted
- Pmch (Pro-MCH): listed by NicheNet v1; predicted
- Pnoc (Prepronociceptin): listed by NicheNet v1; predicted
- Pomc (Pro-opiomelanocortin): listed by NicheNet v1; predicted
- Ppbp: listed by NicheNet v1; predicted
- Ppy (Pancreatic polypeptide prohormone): listed by NicheNet v1; predicted
- Pyy (Peptide YY): listed by NicheNet v1; predicted
- Q3UTR7: listed by OmniPath ligrecextra; stimulation; PMID 21542804, 8242249, 17138938, 8185599, 20606419, 21464395, 2775266, 9797979, 29967536, 7850406, 8315512, 31899086, 15930094
- Rln3 (Relaxin-3): listed by NicheNet v1; predicted
- Saa1 (Serum amyloid A-1 protein): listed by NicheNet v1; predicted
- Sst (Somatostatin): listed by NicheNet v1; predicted

Receptor: Agtr2
Protein name: Type-2 angiotensin II receptor